MNXR105030: UAGAAT HP

Reaction: UDP-N-acetyl-alpha-D-glucosamine + R-3-hydroxypalmitoyl-[acyl-carrier protein] = UDP-3-O-(3-hydroxypalmetoyl)-N-acetylglucosamine + acyl carrier protein
Not balanced or not checked.
Compounds:
- UDP-N-acetyl-alpha-D-glucosamine (MNXM1104529; chebi:57705), C17H25N3O17P2, charge -2, SMILES CC(=O)N[C@H]1[C@@H](OP(=O)([O-])OP(=O)([O-])OC[C@H]2O[C@@H](N3C=CC(=O)NC3=O)[C@H](O)[C@@H]2O)O[C@H](CO)[C@@H](O)[C@@H]1O
- R-3-hydroxypalmitoyl-[acyl-carrier protein] (MNXM733096; biggM:3hpalmACP), C27H51N2O9PS*, charge -1, SMILES [*]OP(=O)([O-])OCC(C)(C)C(O)C(=O)NCCC(=O)NCCSC(=O)CC(O)CCCCCCCCCCCCC
- UDP-3-O-(3-hydroxypalmetoyl)-N-acetylglucosamine (MNXM1107762; biggM:u3aga_HP)
- acyl carrier protein (named as in the source reaction)

The same reaction in each source database:
- BiGG UAGAAT_HP (UAGAAT HP): Acyl carrier protein + UDP-3-O-(3-hydroxypalmetoyl)-N-acetylglucosamine = R-3-hydroxypalmitoyl-[acyl-carrier protein] + UDP-N-acetyl-D-glucosamine
